PRM3 (Homo sapiens): relations recorded in Comparative Toxicogenomics Database

PRM3 is affected by benzo[a]pyrene [PMID 27901495]; paracetamol [PMID 22230336]; valproic acid [PMID 29154799].